EC 1.14.14.110: 2-hydroxy-1,4-benzoxazin-3-one monooxygenase

Other names: CYP71C3
Class: Oxidoreductases (EC 1.-.-.-) > Acting on paired donors, with incorporation or reduction of molecular oxygen. The oxygen incorporated need not be derived from O2 (EC 1.14.-.-) > With reduced flavin or flavoprotein as one donor, and incorporation of one atom of oxygen (EC 1.14.14.-)
Reaction catalysed:
- 2-hydroxy-2H-1,4-benzoxazin-3(4H)-one + reduced [NADPH--hemoprotein reductase] + O2 = DIBOA + oxidized [NADPH--hemoprotein reductase] + H2O + H(+)
Rhea reactions: 2-hydroxy-2H-1,4-benzoxazin-3(4H)-one + reduced [NADPH--hemoprotein reductase] + O2 = DIBOA + oxidized [NADPH--hemoprotein reductase] + H2O + H(+) (RHEA:31939)
Comments:
- A cytochrome P450 (heme-thiolate) protein.
- The enzyme is involved in the biosynthesis of protective and allelophatic benzoxazinoids in some plants, most commonly from the family of Poaceae (grasses).
- Formerly EC 1.14.13.140.
